Relations of Homo sapiens RPL6 in Comparative Toxicogenomics Database, through Pathway Commons
Pathway Commons computed the links between genes from records about chemicals. Many just mean that two genes share a chemical or a treatment in the cited papers.

RPL6 has its expression controlled by FGF2 [PMID 37664457]; NAT10 [PMID 35877022].
RPL6 has its state changed by AQP7 [PMID 11972053, 32406909]; AQP9 [PMID 11972053, 19341753, 32406909]; AS3MT [PMID 28537708, 32406909]; CTSL [PMID 23968587, 32406909]; GSTO1 [PMID 16930657, 32406909]; OGA; PNP [PMID 12928150, 19248796, 32406909]; SLCO1B1 [PMID 16479312, 32406909].
RPL6 is affected by (+)-catechin [PMID 15465739]; 17beta-estradiol [PMID 16514628, 17912697]; 2,4-dibromophenyl 2,4,6-tribromophenyl ether [PMID 31675489]; 4,4'-sulfonyldiphenol [PMID 34186270]; Arsenic Trioxide [PMID 11940349]; Bisphenol B [PMID 34186270]; Cinobufagin [PMID 35447139]; Cuprizon [PMID 34122009]; FR900359 [PMID 37730182]; Flavonoids analog [PMID 15465739, 18035473]; N(alpha)-methyl-L-tryptophan [PMID 31054353]; acrolein [PMID 32699268, 32845096]; afimoxifene [PMID 16514628]; aflatoxin B1 [PMID 30157460]; all-trans-retinoic acid [PMID 33167477]; alpha-pinene [PMID 32699268]; aristolochic acid A [PMID 33212167]; arsenite(3-) [PMID 32406909]; atrazine [PMID 22378314]; azoxystrobin [PMID 33512557]; bisphenol A [PMID 30903817, 34186270, 37567409]; bisphenol F [PMID 34186270]; dicrotophos [PMID 28302478]; disodium selenite [PMID 18175754]; doxorubicin [PMID 29385562].
RPL6 is affected by enzyme inhibitor [PMID 23301498]; fulvestrant [PMID 16514628]; haloperidol [PMID 34122009]; hydrogen peroxide [PMID 20044591]; ivermectin [PMID 32959892]; lead(0) [PMID 28903495]; methylparaben [PMID 31745603]; ozone [PMID 32699268, 32845096]; paracetamol [PMID 22230336]; perfluorooctanoic acid [PMID 26879310]; picoxystrobin [PMID 33512557]; polyphenol [PMID 15465739]; raloxifene hydrochloride [PMID 16514628]; ribonucleotide; rotenone [PMID 33512557]; sodium arsenite [PMID 12760830, 19072884, 29044176, 30528433]; sunitinib [PMID 31533062]; ursodeoxycholic acid [PMID 18422935]; volatile organic compound [PMID 32699268].
RPL6 is in a complex with G3BP1.